Xanthenes
Danio rerio, Comparative Toxicogenomics Database, MeSH D014966

Interactions in context:
- Xanthenes binds to and results in increased activity of AHR1A protein (PMID 28186253)
- Xanthenes binds to and results in increased activity of AHR1B protein (PMID 28186253)
- Xanthenes binds to and results in increased activity of AHR2 protein (PMID 28186253)
